Target: SOS1
Organism: Homo sapiens
Identifier: Q07889
Protein name: Son of sevenless homolog 1

Regulation collected from pathway and interaction resources:
1. GRB2 (Growth factor receptor-bound protein 2) activates SOS1 [Adhesome, BioGRID, CA1, Cui2007, DOMINO, ELM, HINT, HPRD, InnateDB, IntAct, KEGG, KEGG-MEDICUS, LMPID, Lit-BM-17, NetPath, SIGNOR, SPIKE, Wang; PMID 10025673, 10207103, 10319320, 10477741, 10570290, 10592173, 10716926, 11960376, 11964172, 11997436, 12345678, 12577067, 16520382, 16906159, 17474147, 18778683, 19323566, 19380743, 20005866, 7510700, 7514169, 7527391, 7629138, 7629168, 7642581, 7664271, 7773778, 7773779, 8112292, 8188688, 8479540, 8479541, 8493579, 8647802, 8695800, 8810325, 8940013, 8943292, 9009162, 9199344, 9344843, 9447984, 9716598, 9872323, 22427012, 28166272, 8816480, 23334917, 31970984, 11726515, 11746524, 11777939, 14679214, 20473329, 21706016, 33961781, 7862111, 8626525, 9374537, 9478994, 9569023, 21988832, 9383403, 16893902, 10359574, 12955078, 19531499, 7760801, 7862167, 7898932, 8235613, 8621483, 8950973, 9544989, 9697839, 9815779, 23452850, 15746962, 16713569]
2. SHC1 (SHC-transforming protein 1) activates SOS1 [Adhesome, CA1, CancerCellMap, Cui2007, HPRD, KEGG-MEDICUS, NetPath, SIGNOR, SPIKE, Wang; PMID 10025673, 10570290, 10675333, 10783152, 10891441, 17673906, 19380743, 8114695, 8294403, 8950973, 9199344, 9344843, 9544989, 7520523, 8631299, 12577067, 12955078, 19531499, 7760801, 8021500, 8235613, 8621483, 9278309]
3. HRAS (GTPase HRas) activates SOS1 [Adhesome, BioGRID, DIP, DOMINO, HINT, HPRD, IntAct, Lit-BM-17, SPIKE; PMID 10208427, 10592173, 12628188, 15507210, 17084389, 18454158, 19141281, 9447984, 9690470, 20133692, 24550516, 25695162, 29444450, 29856609, 30205005, 30258545, 32673492, 37067463, 11560935, 26721396, 16713569]
4. PRKCZ (Protein kinase C zeta type) inhibits SOS1 [ACSN; PMID 11313945, 11447289, 11940581, 15567848, 16488589, 17496910, 19615955, 21386996, 6321473, 8321321]
5. EGFR (Epidermal growth factor receptor) activates SOS1 [BioGRID, CancerCellMap, Cui2007, HINT, HPRD, IntAct, KEGG, NetPath, PhosphoPoint, SPIKE, Wang; PMID 9447973, 9544989, 19531499, 20473329, 26005835, 34591642, 7510700, 12577067, 16713569]
6. PLCG1 (1-phosphatidylinositol 4,5-bisphosphate phosphodiesterase gamma-1) activates SOS1 [Adhesome, DOMINO, HINT, HPRD, InnateDB, IntAct, Lit-BM-17, NetPath, SIGNOR, SPIKE, Wang; PMID 10913276, 10940929, 15953601, 17474147, 9020117, 7629168, 12084069, 16713569]
7. MAPK3 (Mitogen-activated protein kinase 3) activates (majority of sources) or inhibits SOS1 [NetworKIN, Reactome, SIGNOR, Wang, iPTMnet; PMID 17570479, 8816480, 7478566, 23331499, 29145629, 7739560, 9922370]
8. NCK1 (SH2/SH3 adapter protein NCK1) activates SOS1 [CancerCellMap, Cui2007, DOMINO, HINT, HPRD, IntAct, Lit-BM-17, NetPath, SIGNOR, SPIKE, Wang; PMID 10026169, 17474147, 10206341, 33961781, 7862111, 8810325, 17145710]
9. GRAP (GRB2-related adapter protein) activates SOS1 [HPRD, InnateDB, NetPath, SPIKE, SignaLink3, Wang; PMID 8647802, 8995379, 16713569, 16293107, 23331499]
10. MAPK1 (Mitogen-activated protein kinase 1) activates (majority of sources) or inhibits SOS1 [Adhesome, HPRD, HPRD-phos, PhosphoNetworks, PhosphoPoint, PhosphoSite, Reactome, SIGNOR, SignaLink3, Wang, iPTMnet, phosphoELM; PMID 8626428, 8816480, 10197981, 23331499, 9922370]
11. MAPK14 (Mitogen-activated protein kinase 14) acts on SOS1 [ACSN, NetworKIN; PMID 11274345, 12738796, 15187187, 18039929, 17570479]
12. PTEN (Phosphatidylinositol 3,4,5-trisphosphate 3-phosphatase and dual-specificity protein phosphatase PTEN) inhibits SOS1 [ACSN, Wang; PMID 10648629, 12040186, 15584861, 16288286, 17218262]
13. SPRY1 (Protein sprouty homolog 1) inhibits SOS1 [ACSN, SIGNOR; PMID 11447289, 11997436, 15173823, 17496910, 11585837]
14. SPRY2 (Protein sprouty homolog 2) acts on SOS1 [ACSN, InnateDB; PMID 11447289, 11997436, 15173823, 17496910, 16339969]
15. CBL (E3 ubiquitin-protein ligase CBL) acts on SOS1 [ACSN, Adhesome, NetPath; PMID 10514377, 17635922, 10025673, 19531499]
16. CBLB (E3 ubiquitin-protein ligase CBL-B) acts on SOS1 [ACSN, NetPath; PMID 10514377, 17635922, 12577067, 19531499]
17. HCK (Tyrosine-protein kinase HCK) activates SOS1 [DOMINO, HPRD, IntAct, Lit-BM-17, PhosphoPoint, SPIKE, Wang; PMID 12029088, 17141806, 23397142, 17145710]
18. ABL1 (Tyrosine-protein kinase ABL1) activates SOS1 [Adhesome, SPIKE, Wang; PMID 8112292, 15039778, 20841568]
19. FYN (Tyrosine-protein kinase Fyn) activates SOS1 [Adhesome, DOMINO, HINT, HPRD, Lit-BM-17, PhosphoPoint, SPIKE, Wang; PMID 17474147, 9856337, 16713569]
20. PIK3R1 (Phosphatidylinositol 3-kinase regulatory subunit alpha) activates SOS1 [Cui2007, DOMINO, Lit-BM-17, NetPath, SPIKE, Wang; PMID 17474147, 25241761, 19531499]
21. PTPN11 (Tyrosine-protein phosphatase non-receptor type 11) activates SOS1 [Adhesome, HPRD, KEGG, KEGG-MEDICUS, NetPath, SPIKE, Wang; PMID 9344843, 9632781, 12577067]
22. EGF (Pro-epidermal growth factor) activates SOS1 [ACSN, NetPath, Wang; PMID 17673906, 19531499]
23. ERBB2 (Receptor tyrosine-protein kinase erbB-2) activates SOS1 [HPRD, PhosphoPoint, SPIKE, Wang; PMID 11173924, 16713569]
24. PIK3R2 (Phosphatidylinositol 3-kinase regulatory subunit beta) activates SOS1 [HPRD, NetPath, Wang; PMID 9651378, 19531499]
25. SRC (Proto-oncogene tyrosine-protein kinase Src) activates SOS1 [Adhesome, DOMINO, SPIKE, Wang; PMID 17474147, 9856337]
26. BLNK (B-cell linker protein) activates SOS1 [NetPath, Wang; PMID 9697839]
27. CAV1 (Caveolin-1) activates SOS1 [Adhesome, HPRD, Wang; PMID 15976327]
28. COPS3 (COP9 signalosome complex subunit 3) activates SOS1 [SIGNOR; PMID 30631038]
29. CSF1R (Macrophage colony-stimulating factor 1 receptor) acts on SOS1 [HPRD, PhosphoPoint; PMID 7520523]
30. ERBB3 (Receptor tyrosine-protein kinase erbB-3) activates SOS1 [HPRD, PhosphoPoint, Wang; PMID 11173924]
31. FGFR1 (Fibroblast growth factor receptor 1) acts on SOS1 [HPRD, PhosphoPoint, Wang; PMID 9480847]
32. GAB1 (GRB2-associated-binding protein 1) activates SOS1 [Adhesome, HPRD, KEGG, KEGG-MEDICUS, Wang; PMID 11707404]
33. HBEGF (Proheparin-binding EGF-like growth factor) activates SOS1 [ACSN, Wang; PMID 17673906]
34. LAT (Linker for activation of T-cells family member 1) activates SOS1 [SPIKE, Wang; PMID 16713569]
35. LCK (Tyrosine-protein kinase Lck) activates SOS1 [CA1, Cui2007, Wang; PMID 9856337]
36. PTK2B (Protein-tyrosine kinase 2-beta) activates SOS1 [Adhesome, Wang; PMID 7544443]
37. RAC1 (Ras-related C3 botulinum toxin substrate 1) activates SOS1 [Adhesome, Cui2007, Wang; PMID 9438849]
38. RPS6KA1 (Ribosomal protein S6 kinase alpha-1) acts on SOS1 [PhosphoSite, iPTMnet; PMID 22827337]
39. ZAP70 (Tyrosine-protein kinase ZAP-70) acts on SOS1 [HPRD, NetPath, PhosphoPoint, Wang; PMID 7629168]
40. Signalling regulators without a cited paper, each activates SOS1: AGT, AGTR2, ALOX15B, BCR, BDNF, BTK, CD79A, CD79B, COL1A1, CSF2RB, CTF1, EPO, EPOR, ERBB4, FCER1A, FCER1G, FLT1, FLT4, FN1, GNAI1, GNB1, GNGT1, IGF1, IGF1R, IL2, IL2RA, IL2RB, IL2RG, IL3, IL3RA, IL6, IL6R, IL6ST, INS, INSR, INSRR, ITGA1, JAK1, JAK2, JAK3, KDR, KIT, KITLG, LAMA1, LIF, LMO4, LRPPRC, LYN, MPL, MS4A2, NGF, NGFR, NTF3, NTRK1, PDGFA, PDGFB, PDGFC, PDGFD, PDGFRA, PDGFRB, PIK3CA, PIK3CB, PIK3CD, PIK3R3, PTPN2, RAPGEF5, RASA1, S1PR1, SYK, TFF1, TFF2, TFF3, THPO, VEGFA, VEGFC, VEGFD, YWHAH [Wang]; GAB2 [Cui2007, KEGG-MEDICUS, Wang]; IVNS1ABP [KEGG]; SHC2 [KEGG, KEGG-MEDICUS, Wang]; SHC3 [KEGG-MEDICUS, Wang]; SHC4 [KEGG-MEDICUS]
41. Signalling regulators without a cited paper, each inhibits SOS1: MAP2K1 [Cui2007, Wang]; MUC20, RHOA [Wang]
42. AHR (Aryl hydrocarbon receptor) induces transcription of SOS1 [ExTRI, HOCOMOCO, HTRI, HTRIdb, DoRothEA confidence C; PMID 20950586]
43. ESR1 (Estrogen receptor) regulates transcription of SOS1 [HTRIdb; PMID 18414489]
44. FOXP3 (Forkhead box protein P3) regulates transcription of SOS1 [HTRIdb; PMID 20554955]
45. Transcription factors without a cited paper, each regulates transcription of SOS1: EGR1 [PAZAR, RegNetwork, TRED, DoRothEA confidence A]; RARA [ReMap, RegNetwork, TRED, DoRothEA confidence B]
46. hsa-miR-124-3p targets the mRNA of SOS1 [miRTarBase; PMID 23817964]
47. hsa-miR-146;hsa-miR-146a targets the mRNA of SOS1 [miRTarBase, ncRDeathDB; PMID 25469565]
48. hsa-miR-146a-3p targets the mRNA of SOS1 [ncRDeathDB; PMID 25469565]
49. Phosphorylation at Ser1132 by MAPK1 [HPRD, KEA, PhosphoSite, Reactome, SIGNOR, phosphoELM; PMID 8816480]; MAPK3 [Reactome, SIGNOR; PMID 8816480]
50. Phosphorylation at Ser1134 by RPS6KA1 [PhosphoSite]
51. Phosphorylation at Ser1161 by RPS6KA1 [PhosphoSite]
52. Phosphorylation at Ser1167 by MAPK1 [HPRD, KEA, PhosphoSite, Reactome, SIGNOR, phosphoELM; PMID 8816480]; MAPK3 [Reactome, SIGNOR; PMID 8816480]
53. Phosphorylation at Ser1178 by MAPK1 [HPRD, KEA, PhosphoNetworks, PhosphoSite, Reactome, SIGNOR, phosphoELM; PMID 8816480]; MAPK3 [Reactome, SIGNOR; PMID 8816480]
54. Phosphorylation at Ser1193 by MAPK1 [HPRD, KEA, PhosphoNetworks, PhosphoSite, Reactome, SIGNOR, phosphoELM; PMID 8816480]; MAPK3 [Reactome, SIGNOR; PMID 8816480]
55. Phosphorylation at Ser1197 by MAPK1 [HPRD, KEA, PhosphoSite, SIGNOR, phosphoELM; PMID 8816480]
56. Binding partners, no direction known: ABI1 [Adhesome, CancerCellMap, Cui2007, HPRD, SPIKE, Wang; PMID 10499589, 11003655]; ABI3 [Adhesome, HPRD, Wang; PMID 11956071]; BIN1 [BioGRID, HPRD; PMID 9182529]; CD19 [HPRD, NetPath, SPIKE, Wang; PMID 10706702]; CD2AP [HPRD, SPIKE; PMID 14679214, 17145710]; CRK [Adhesome, CancerCellMap, DOMINO, HINT, HPRD, IntAct, Lit-BM-17, NetPath, SPIKE, Wang; PMID 17474147, 19380743, 8810325, 8943292, 9591773, 33961781, 25241761]; CRKL [Adhesome, HINT, HPRD, NetPath, SPIKE, Wang; PMID 8978305, 9162067, 26496610, 33961781, 8943292]; EPS8 [Cui2007, HPRD, Wang; PMID 10499589]; FRS2 [HPRD, Wang; PMID 9182757]; GRB10 [Cui2007, Wang]; HDLBP [SPIKE; PMID 20936779]; IRS1 [NetPath, Wang; PMID 7862167]; ITSN1 [DOMINO, HINT, HPRD, InnateDB, IntAct, Lit-BM-17, SPIKE; PMID 10716926, 12970366, 35914814, 15824104, 20936779, 18539136]; ITSN2 [Lit-BM-17, SPIKE; PMID 20936779, 22558309]; LAT2 [HPRD, NetPath, SPIKE, Wang; PMID 12486104]; NCK2 [Adhesome, CancerCellMap, Cui2007, HPRD, NetPath, SPIKE, Wang; PMID 10026169, 16713569]; NEB [DOMINO, IntAct, Lit-BM-17; PMID 12482578]; PACSIN3 [HPRD, SPIKE; PMID 14679214, 17145710]; PIAS2 [Cui2007, Wang]; PTPN6 [Adhesome, HPRD; PMID 8632004]; SH3KBP1 [Adhesome, HPRD, SPIKE, Wang; PMID 11071869, 16713569]; SH3PXD2A [IntAct, Lit-BM-17; PMID 19464300]; SNX18 [HPRD, SPIKE; PMID 14679214, 17145710]; SNX9 [HPRD, SPIKE; PMID 14679214, 17145710]; SORBS1 [Adhesome, Wang; PMID 17548467, 9894838]; SORBS3 [Adhesome, Wang; PMID 10585480]; SOS1 [HINT, HPRD, NetPath; PMID 14656442, 15507210, 29408703, 32816843, 33719426, 35833726, 10359574, 10913276, 12577067, 17673906, 19531499, 9344843]; SPTAN1 [SPIKE; PMID 20936779]; TCF7L2 [Cui2007, Wang]

Intercellular roles and location: intracellular, receptor
SIGNOR pathways: Acute Myeloid Leukemia; Adipogenesis; COVID-19 Causal Network; Colorectal Carcinoma; EGFR Signaling; GPCR_CRC; GPCR_HCC; Glioblastoma Multiforme; Hepatocellular Tumor; IL6 Signaling; Inhibition of Apoptosis; Insulin Signaling; Integrin Signaling; Luminal Breast Cancer; Macropinocytosis ; Malignant Melanoma; Mitochondrial dynamics in T cell exhaustion; Non-small-cell lung cancer (NSCLC); Noonan syndrome; PI3K/AKT Signaling; Rhabdomyosarcoma; SARS-CoV MAPK PERTURBATION; T cell activation; Thyroid cancer; VEGF Signaling
NetPath pathways: B cell receptor (BCR); Epidermal growth factor receptor (EGFR); Fibroblast growth factor-1 (FGF1); Gastrin; Interleukin-2 (IL-2); Interleukin-3 (IL-3); Interleukin-4 (IL-4); Interleukin-5 (IL-5); Interleukin-6 (IL-6); Kit Receptor; Oncostatin-M (OSM); Prolactin; T Cell Receptor (TCR); Thymic stromal lymphopoietin (TSLP); Transforming growth factor beta (TGF-beta) receptor; Tumor necrosis factor (TNF) alpha
SignaLink pathways: B-cell receptor; Receptor tyrosine kinase; T-cell receptor; TNF pathway